Mani-EIIBC (cpd16200) in ModelSEED biochemistry

Formed in:
- D-Mannitol [inside] + Mani-EIIBC-phosphate [outside] <=> D-glucitol 6-phosphate [outside] + Mani-EIIBC [outside] (rxn11147)
Consumed in:
- Mani-EIIA-phosphate + Mani-EIIBC <=> Mani-EIIA + Mani-EIIBC-phosphate (rxn11146)